NUDCD2 (Homo sapiens): relations recorded in Comparative Toxicogenomics Database
Gene-to-gene relations here were derived automatically, often by joining two papers through a shared chemical. They need not mean that one gene acts on the other.

NUDCD2 has its expression controlled by FGF2 [PMID 37664457]; INS [PMID 28628672].
NUDCD2 is affected by 3-isobutyl-1-methyl-7H-xanthine [PMID 28628672]; Lactic Acid [PMID 30851411]; Resveratrol [PMID 23557933]; benzo[a]pyrene diol epoxide I [PMID 20018196]; bisphenol A [PMID 28628672, 33376534]; copper(II) sulfate [PMID 19549813]; cyclosporin A [PMID 25562108]; dexamethasone [PMID 28628672]; dicrotophos [PMID 28302478]; formaldehyde [PMID 23649840]; indometacin [PMID 28628672]; ivermectin [PMID 32959892]; menadione [PMID 20044591]; methyl methanesulfonate [PMID 23649840]; methylarsonous acid [PMID 23487506]; quercetin [PMID 21632981]; sunitinib [PMID 31533062]; temozolomide [PMID 31758290]; valproic acid [PMID 17292431, 17963808, 25979313].